Pathway figure: Convergent mechanisms in etiologically-diverse dystonias
Paper: Convergent mechanisms in etiologically-diverse dystonias. Valerie B. Thompson, et al. Expert Opin Ther Targets. ;15(12):1387-1403. PMC3514401, Figure 1
Possible Homo sapiens genes, matched automatically to the figure's text: PTS, SFTPD, TH, GCH1

Caption: (GCH = GTP cyclohydrolase; PTPS = 6-pyruvoyl-tetrahydropterin synthase; SPD = sepiapterin reductase; TH = tyrosine hydroxylase)
